EC 2.3.1.26: sterol O-acyltransferase (BRENDA) (part 11 of 13)
Reaction: acyl-CoA + cholesterol = CoA + cholesterol ester

Source tissue (continued):
- SKOV-3 cell; Homo sapiens [Ayyagari 2020]
- small intestine; Mus musculus [Warrier 2016]
- small intestine (isoform ACAT2, high expression); Mesocricetus auratus [Lee 2004]
- small intestine mucosa; Homo sapiens [Helgerud 1981]
- smooth muscle cell; Mus musculus [Hans 2008]
- spleen (7fold induction of activity after 60 days of cholesterol feeding); Oryctolagus cuniculus [Kinnunen 1988]
- stomach; Oryctolagus cuniculus [Kinnunen 1988]
- testis; Mus musculus [Uelmen 1995, Chen 2009]
- testis (1.8fold induction of activity after 60 days of cholesterol feeding); Oryctolagus cuniculus [Kinnunen 1988]
- testis (relative high level of mRNA); Mus musculus, Rattus norvegicus, Oryctolagus cuniculus [Chang 1997]
- THP-1 cell; Homo sapiens [Terasaka 2007, Ikenoya 2007, An 2008, He 2007, Xin 2009]
- THP-1 cell (THP-1 cell-derived foam cell); Homo sapiens [Miike 2008]
- thymus; Mus musculus [Uelmen 1995]
- trachea (ACAT1 enzyme, high mRNA signal); Platyrrhini [Anderson 1998]
- yolk sac; Coturnix coturnix [Lin 2020]
- yolk sac (embryo, membrane, at various stages of development); Alligator mississippiensis [Vajda 1999]

Post-translational modification:
- glycoprotein; Rattus norvegicus [Anderson 1998]
- glycoprotein (there are six potential N-linked glycosylation sites in sat1, two of which are conserved in sat2); Saccharomyces cerevisiae [Yu 1996]
- glycoprotein (two potential N-glycosylation motifs at N329 and N387, only the second of which is present in the human enzyme); Platyrrhini [Anderson 1998]
- glycoprotein (two potential N-glycosylation sites close to the C-terminal end of the polypeptide identified); Mus musculus, Rattus norvegicus [Uelmen 1995, Matsuda 1998]

Variants:
- generation of enzyme knockout SOAT2-/- mice; Mus musculus [Warrier 2016]
- generation of tissue-specific SOAT2 knockouts in liver and small intestine, i.e. SOAT2L-/L- and SOAT2SI-/SI- mice, phenotypes, overview. Floxed mice (LoxP sites flanked exons 11 through 13 of the SOAT2 gene on chromosome 15) are designated as SOAT2fl/fl. SOAT2 wild-type control mice (SOAT2+/+LDLr?/?) and SOAT2 floxed mice (SOAT2fl/flLDLr?/?) have similar levels of cholesterol absorption. SOAT2 total body knockout mice (SOAT2?/?LDLr?/?) and intestinal SOAT2 knockout mice (SOAT2SI?/SI?LDLr?/?) have significantly decreased levels of cholesterol absorption, overview. SOAT2 knockout mice have lower plasma VLDL and LDL cholesterol concentrations; Mus musculus [Zhang 2014]
- insertion of two different antigenic tags at various hydrophilic regions flanking each of the predicted transmembrane domains, analysis indicates that the enzyme contains only 2 detectable transmembrane domains, located near the N-terminal region; Homo sapiens [Lin 2003]
- production of double or single proline mutants derived from glutathione S-transferase-ACAT1 fusion proteins shows that the dimer-forming domain is within ACAT1 amino acids 30 to 94. Production of mutants derived from the recombinant plasmid pHisACAT1 to test the effect of mutagenizing or deleting the N-terminal peptide on the oligomerization state of ACAT1; Homo sapiens [Yu 2002]
- A1:1-123 (chimeric protein A1(1-123)-A2(105-526)); Chlorocebus aethiops [Das 2008a]
- A1:1-385 (chimeric protein A1(1-385)-A2(364-440)-A1(463-550)); Chlorocebus aethiops [Das 2008a]
- A1:1-71 (chimeric protein A1(1-71)-A2(70-562)); Chlorocebus aethiops [Das 2008a]
- A1D400N (mutant, evaluation of conserved aspartic acid residues); Chlorocebus aethiops [Das 2008b]
- A1D406A (mutant, evaluation of conserved aspartic acid residues); Chlorocebus aethiops [Das 2008b]
- A1H386N (mutant, identification of essential histidines required for activity); Chlorocebus aethiops [Das 2008b]
- A1H425A (mutant, identification of essential histidines required for activity); Chlorocebus aethiops [Das 2008b]
- A1H460A (mutant, identification of essential histidines required for activity); Chlorocebus aethiops [Das 2008b]
- A1S128A (mutant, identification of the role of conserved serine residues in determination of the activity); Chlorocebus aethiops [Das 2008b]
- A1S194A (mutant, identification of the role of conserved serine residues in determination of the activity); Chlorocebus aethiops [Das 2008b]
- A1S269A (mutant, identification of the role of conserved serine residues in determination of the activity); Chlorocebus aethiops [Das 2008b]
- A1S410A (mutant, identification of the role of conserved serine residues in determination of the activity); Chlorocebus aethiops [Das 2008b]
- A1S412A (mutant, identification of the role of conserved serine residues in determination of the activity); Chlorocebus aethiops [Das 2008b]
- A1S414L (mutant, identification of the role of conserved serine residues in determination of the activity); Chlorocebus aethiops [Das 2008b]
- A1S456A (mutant, identification of the role of conserved serine residues in determination of the activity); Chlorocebus aethiops [Das 2008b]
- A1Y142F (mutant, evaluation of the role of conserved tyrosine residues as a requirement for the activity); Chlorocebus aethiops [Das 2008b]
- A1Y308F (mutant, evaluation of the role of conserved tyrosine residues as a requirement for the activity); Chlorocebus aethiops [Das 2008b]
- A1Y312F (mutant, evaluation of the role of conserved tyrosine residues as a requirement for the activity); Chlorocebus aethiops [Das 2008b]
- A1Y322F (mutant, evaluation of the role of conserved tyrosine residues as a requirement for the activity); Chlorocebus aethiops [Das 2008b]
- A1Y404F (mutant, evaluation of the role of conserved tyrosine residues as a requirement for the activity); Chlorocebus aethiops [Das 2008b]
- A1Y433F (mutant, evaluation of the role of conserved tyrosine residues as a requirement for the activity); Chlorocebus aethiops [Das 2008b]
- A1Y518F (mutant, evaluation of the role of conserved tyrosine residues as a requirement for the activity); Chlorocebus aethiops [Das 2008b]
- A2:1-227 (chimeric protein A2(1-227)-A1(248-489)-A2(468-526)); Chlorocebus aethiops [Das 2008a]
- A2:1-249 (chimeric protein A2(1-249)-A1(270-362)-A2(341-526)); Chlorocebus aethiops [Das 2008a]
- A2:1-363 (chimeric protein A2(1-363)-A1(386-462)-A2(441-526)); Chlorocebus aethiops [Das 2008a]
- A2:1-428 (chimeric protein A2(1-428)-A1(444-550)); Chlorocebus aethiops [Das 2008a]
- A2:1-440 (chimeric protein A2(1-440)-A1(463-502)-A2(480-526)); Chlorocebus aethiops [Das 2008a]
- A2:1-479 (chimeric protein A2(1-479)-A1(502-550)); Chlorocebus aethiops [Das 2008a]
- A2C497S (A2 mutant); Chlorocebus aethiops [Das 2008a]
- A2D378E (mutant, evaluation of conserved aspartic acid residues); Chlorocebus sabaeus [Das 2008b]
- A2D384A (mutant, evaluation of conserved aspartic acid residues); Chlorocebus sabaeus [Das 2008b]
- A2H364N (mutant, identification of essential histidines required for activity); Chlorocebus sabaeus [Das 2008b]
- A2H403A (mutant, identification of essential histidines required for activity); Chlorocebus sabaeus [Das 2008b]
- A2H438A (mutant, identification of essential histidines required for activity); Chlorocebus sabaeus [Das 2008b]
- A2I491V (A2 mutant); Chlorocebus aethiops [Das 2008a]
- A2L480M (A2 mutant); Chlorocebus aethiops [Das 2008a]
- A2L495F (A2 mutant); Chlorocebus aethiops [Das 2008a]
- A2M484S (A2 mutant); Chlorocebus aethiops [Das 2008a]
- A2Q489N (A2 mutant); Chlorocebus aethiops [Das 2008a]
- A2Q492L (A2 mutant); Chlorocebus aethiops [Das 2008a]
- A2R504Q (A2 mutant); Chlorocebus aethiops [Das 2008a]
- A2S109A (mutant, identification of the role of conserved serine residues in determination of the activity); Chlorocebus sabaeus [Das 2008b]
- A2S176A (mutant, identification of the role of conserved serine residues in determination of the activity); Chlorocebus sabaeus [Das 2008b]
- A2S249A (mutant, identification of the role of conserved serine residues in determination of the activity); Chlorocebus sabaeus [Das 2008b]
- A2S388A (mutant, identification of the role of conserved serine residues in determination of the activity); Chlorocebus sabaeus [Das 2008b]
- A2S390A (mutant, identification of the role of conserved serine residues in determination of the activity); Chlorocebus sabaeus [Das 2008b]
- A2S392A (mutant, identification of the role of conserved serine residues in determination of the activity); Chlorocebus sabaeus [Das 2008b]
- A2S434A (mutant, identification of the role of conserved serine residues in determination of the activity); Chlorocebus sabaeus [Das 2008b]
- A2S494C (A2 mutant); Chlorocebus aethiops [Das 2008a]
- A2V493L (A2 mutant); Chlorocebus aethiops [Das 2008a]
- A2Y124F (mutant, evaluation of the role of conserved tyrosine residues as a requirement for the activity); Chlorocebus sabaeus [Das 2008b]
- A2Y286F (mutant, evaluation of the role of conserved tyrosine residues as a requirement for the activity); Chlorocebus sabaeus [Das 2008b]
- A2Y290F (mutant, evaluation of the role of conserved tyrosine residues as a requirement for the activity); Chlorocebus sabaeus [Das 2008b]
- A2Y300F (mutant, evaluation of the role of conserved tyrosine residues as a requirement for the activity); Chlorocebus sabaeus [Das 2008b]
- A2Y382F (mutant, evaluation of the role of conserved tyrosine residues as a requirement for the activity); Chlorocebus sabaeus [Das 2008b]
- A2Y411F (mutant, evaluation of the role of conserved tyrosine residues as a requirement for the activity); Chlorocebus sabaeus [Das 2008b]
- A2Y496F (mutant, evaluation of the role of conserved tyrosine residues as a requirement for the activity); Chlorocebus sabaeus [Das 2008b]
- C333A expressed in H5 cells, the mutant retains a significant amount of activity, Cys-333 is not essential for ACAT1 catalysis, the mutant is expressed as a single, undegraded 50-kDA band; Homo sapiens [Lu 2002]
- C333A/C345A/C365A expressed in H5 cells, the mutant contains essentially the same activity as the wild-type ACAT1. Sensitive to p-chloromercuribenzene sulfonic acid inhibition; Homo sapiens [Lu 2002]
- C345A expressed in H5 cells, the mutant retains a significant amount of activity, Cys-345 is not essential for ACAT1 catalysis, the mutant is expressed as a single, undegraded 50-kDA band; Homo sapiens [Lu 2002]
- C345A/C467A insensitive to p-chloromercuribenzene sulfonic acid; Homo sapiens [Lu 2002]
- C365A expressed in H5 cells, the mutant retains a significant amount of activity, Cys-365 is not essential for ACAT1 catalysis, the mutant is expressed as a single, undegraded 50-kDA band; Homo sapiens [Lu 2002]
- C387A expressed in H5 cells, the mutant retains a significant amount of activity, Cys-387 is not essential for ACAT1 catalysis, the mutant is expressed as a single, undegraded 50-kDA band; Homo sapiens [Lu 2002]
- C467A expressed in H5 cells, the mutant retains a significant amount of activity, Cys-467 is not essential for ACAT1 catalysis, the mutant is expressed as a single, undegraded 50-kDA band; Homo sapiens [Lu 2002]
- C516A expressed in H5 cells, the mutant retains a significant amount of activity, Cys-516 is not essential for ACAT1 catalysis, the mutant is expressed as a single, undegraded 50-kDA band; Homo sapiens [Lu 2002]
- C528A expressed in H5 cells, the mutant retains a significant amount of activity, Cys-528 is not essential for ACAT1 catalysis, the mutant is expressed as a single, undegraded 50-kDA band; Homo sapiens [Lu 2002]
- C546A expressed in H5 cells, the mutant retains a significant amount of activity , Cys-546 is not essential for ACAT1 catalysis, the mutant is expressed as a single, undegraded 50-kDA band; Homo sapiens [Lu 2002]
- C92A expressed in H5 cells, the mutant retains a significant amount of activity, Cys-92 is not essential for ACAT1 catalysis, the mutant is expressed as a single, undegraded 50-kDA band; Homo sapiens [Lu 2002]
- C92A/C333A/C345A/C365A/C387A/C467A/C516A resistant to p-chloromercuribenzene sulfonic acid inhibition; Homo sapiens [Lu 2002]
- C92A/C333A/C345A/C365A/C387A/C467A/C516A/C528A/C54 expressed in H5 cells or in ACAT-deficient Chinese hamster ovary cells: both mutants retain partial enzyme activity; Homo sapiens [Lu 2002]
- C92A/C333A/C345A/C365A/C387A/C467A/C516A/C528A/C54 this mutant is localized in endoplasmic reticulum in Chinese hamster ovary cells, homotetramer. Insensitive to p-chloromercuribenzene sulfonic acid; Homo sapiens [Lu 2002]
- C92A/C333A/C345A/C365A/C387A/C467A/C516A/C546A expressed in H5 cells or in ACAT-deficient Chinese hamster ovary cells: both mutants retain partial enzyme activity. Resistant to p-chloromercuribenzene sulfonic acid inhibition; Homo sapiens [Lu 2002]
- C92A/C333A/C345A/C365A/C387A/C467A/C516A/C546A this mutant is localized in endoplasmic reticulum in Chinese hamster ovary cells; Homo sapiens [Lu 2002]
- C92A/C333A/C345A/C365A/C387A/C516A/C528A/C546A sensitive to p-chloromercuribenzene sulfonic acid inhibition; Homo sapiens [Lu 2002]
- C92A/C333A/C345A/C365A/C467A/C516A/C546A expressed in H5 cells or in ACAT-deficient Chinese hamster ovary cells: both mutants retain partial enzyme activity. Resistant to p-chloromercuribenzene sulfonic acid inhibition; Homo sapiens [Lu 2002]
- C92A/C333A/C365A/C387A/C467A/C516A/C528A/C546A insensitive to p-chloromercuribenzene sulfonic acid; Homo sapiens [Lu 2002]
- C92A/C467A/C516A/C546A expressed in H5 cells or in ACAT-deficient Chinese hamster ovary cells: both mutants retain partial enzyme activity; Homo sapiens [Lu 2002]
- C92A/C467A/C516A/C546A this mutant is localized in endoplasmic reticulum in Chinese hamster ovary cells; Homo sapiens [Lu 2002]
- Ch1 (chimeric protein A2(1-428)-A1(451-462)-A2(441-526)); Chlorocebus aethiops [Das 2008a]
- CT504 (A2(1-504)); Chlorocebus aethiops [Das 2008a]
- E14G (naturally occuring polymorphism, the enzymatic activity of the mutant is approximately two times higher than the wild-type activity); Homo sapiens [He 2015]
- H360A (complete loss of activity); Homo sapiens [An 2006]
- H386A (complete loss of activity. Enzymatic activity is restored to values below 37% of the level of the wild-type activity when cholesterol is replaced by 25-hydroxycholesterol as substrate); Homo sapiens [An 2006]
- H399A (complete loss of activity); Homo sapiens [An 2006]
- H425A (59% of the wild-type activity, inhibitory sensitivity against oleic acid anilide ias decreased about 3fold); Homo sapiens [An 2006]
- H434A (almost complete loss of activity); Homo sapiens [Lin 2003]
- H434N (almost complete loss of activity); Homo sapiens [Lin 2003]
- H460A (complete loss of activity); Homo sapiens [An 2006]
- H501A (75% of the wild-type activity, inhibitory sensitivity against oleic acid anilide ias decreased about 10fold); Homo sapiens [An 2006]
- H527A (96% of the wild-type activity, inhibitory sensitivity against oleic acid anilide ias decreased about 10fold); Homo sapiens [An 2006]
- S245A (no loss of activity); Homo sapiens [Lin 2003]
- S245L (about 40% loss of activity); Homo sapiens [Lin 2003]
- T254I (naturally occuring polymorphism, the mutant shows enzyme the same enzyme activity as the wild-type); Homo sapiens [He 2015]

Subunits:
- ACAT1 contains two dimerization motifs. The first motif is located near the N-terminus and is not conserved. Deletion of the N-terminal dimerization domain converts ACAT1 to a dimer with full catalytic activity, i.e. ACAT1 is a two-fold dimer. The second dimerization domain, located near the C-terminus, is conserved; Homo sapiens [Neumann 2019]
- SDS-PAGE: detection of two protein bands with apparent sizes at 50 and 56 kDa, immunoblots: existence of 100 and 200 kDa bands, clarification of these observations needed; Homo sapiens [Cheng 1995]
- deleting a dimer-forming motif from the full-length ACAT1 converts the enzyme from a homotetramer to a homodimer that is more catalytically active than the native homotetramer; Homo sapiens [Yu 2002]
- x * 45000-50000, SDS-PAGE; Homo sapiens [Chang 1997]
- x * 48000, SDS-PAGE; Homo sapiens [Rogers 2015]
- x * 58000, SDS-PAGE; Sus scrofa [Becker 1994]
- x * 64000, denaturing electrophoresis conditions; Mus musculus [Green 1996]
- x * 71300, calculated, x * 71000, SDS-PAGE; Candida albicans [Kim 2004]
- homotetramer (HisACAT1); Homo sapiens [Yu 2002]
- homotetramer use of chemical cross-linking agent disuccinimidyl suberate causes the formation of material two to four times the size of the monomeric enzyme when added to intact cells expressing either wild-type ACAT1 or mutant ACAT1 C92/333/345/365/387/467/516/528/546A; Homo sapiens [Lu 2002]
- tetramer (4 * 50000, SDS-PAGE, ACAT1 may act as a dimer of dimer); Mus musculus [Rogers 2015]
- tetramer (4 * 50000, enzyme protein transcribed from exons 1-16, SDS-PAGE, 4 * 56000, second enzyme variant from chromosome 7, SDS-PAGE, ACAT1 may act as a dimer of dimer); Homo sapiens [Rogers 2015]
- tetramer (4 * 56000, SDS-PAGE, His- and FLAG-tagged protein); Homo sapiens [Neumann 2019]

Molecular weight:
- expected monomer molecular masses of different fusion proteins range between 33000 and 41000 Da, sucrose density gradient velocity ultracentrifugation shows molecular masses of different fusion proteins ranging from 70000 to 160000 Da, thus some fusion proteins behave as tetramers in solution and other behave as dimers in solution; Homo sapiens [Yu 2002]
- method to quantify and map the disulfide linkage. Cys92 is located on the cytoplasmic side of the endoplasmic reticulum membrane and the disulfide is located in the ER lumen, while all other free Cys are located within the hydrophobic regions of the enzyme; Homo sapiens [Guo 2005]
- 200000-250000 Da (sucrose density gradient centrifugation, protein solubilized by CHAPS); Homo sapiens [Neumann 2019]
- 213000 Da (approximately, liver membranes, radiation inactivation analysis); Rattus norvegicus [Chang 1997]
- 44000 Da (determined by SDS-PAGE and Western Blot analysis); Homo sapiens [Ikenoya 2007]
- 47000 Da (immunoblotting, ACAT2 enzyme); Platyrrhini [Lee 2000]
- 48000 Da (x * 48000, SDS-PAGE); Homo sapiens [Rogers 2015]
- 50000 Da (4 * 50000, SDS-PAGE, ACAT1 may act as a dimer of dimer); Mus musculus [Rogers 2015]
- 50000 Da (4 * 50000, enzyme protein transcribed from exons 1-16, SDS-PAGE, 4 * 56000, second enzyme variant from chromosome 7, SDS-PAGE, ACAT1 may act as a dimer of dimer); Homo sapiens [Rogers 2015]
- 50000 Da (determined by SDS-PAGE and Western Blot analysis); Homo sapiens [Parini 2008]
- 50000 immunoblotting, ACAT1 enzyme and Cys-mutants; Homo sapiens [Lu 2002]
- 52000 Da (recombinant enzyme); Homo sapiens [Yu 1996]
- 53000 Da (immunoblotting, ACAT1 enzyme); Platyrrhini [Lee 2000]
- 56000 Da (4 * 50000, enzyme protein transcribed from exons 1-16, SDS-PAGE, 4 * 56000, second enzyme variant from chromosome 7, SDS-PAGE, ACAT1 may act as a dimer of dimer); Homo sapiens [Rogers 2015]
- 56000 Da (SDS-PAGE); Homo sapiens [Chang 2010]
- 58000 Da (x * 58000, SDS-PAGE); Sus scrofa [Becker 1994]
- 63700 Da (deduced from amino acid sequence data); Mus musculus [Green 1996]
- 64000 Da (deduced from amino acid sequence data); Mus musculus, Rattus norvegicus [Uelmen 1995, Matsuda 1998]
- 64000 Da (x * 64000, denaturing electrophoresis conditions); Mus musculus [Green 1996]
- 64810 Da; Homo sapiens [Chang 1997]
- 64810 Da (deduced from the ORF analysis of enzyme cDNA); Homo sapiens [Chang 1993]
- 71000 Da (x * 71300, calculated, x * 71000, SDS-PAGE); Candida albicans [Kim 2004]
- 71300 Da (x * 71300, calculated, x * 71000, SDS-PAGE); Candida albicans [Kim 2004]
- 71600 Da (deduced from amino acid sequence data); Saccharomyces cerevisiae [Yu 1996]
- 80000-150000 Da (sucrose density gradient centrifugation, protein solubilized by Triton X-100 or octylglucoside); Homo sapiens [Neumann 2019]

pH optimum:
- 7.4 (activity assay); Homo sapiens, Rattus norvegicus, Oryctolagus cuniculus [Park 2007, Terasaka 2007, Lee 2008, He 2007, Takahashi 2008, Rho 2007]
- 7.4 (assay at); Oryctolagus cuniculus, Homo sapiens [Ohta 2010, Rogers 2012]
- 7.8 (ACAT activity assay); Homo sapiens [Ikenoya 2007]

pH range:
- 5.6-7.4 (2fold higher activity at pH 5.6 than at pH 7.4); Gallus gallus [Marco 1986]
- 6.5-8.4 (pH 6.5: 55% of activity maximum, pH 8.4: 75% of activity maximum); Homo sapiens [Helgerud 1981]

References:
[Kinnunen 1988] Kinnunen, P.M.; DeMichele, A.; Lange, L.G. Chemical modification of acyl-CoA:cholesterol O-acyltransferase. 1. Identification of acyl-CoA:cholesterol O-acyltransferase subtypes by differential diethyl pyrocarbonate sensitivity (1988), Biochemistry, 27, 7344-7350.
[Helgerud 1981] Helgerud, P.; Saarem, K.; Norum, K.R. Acyl-CoA:cholesterol acyltransferase in human small intestine: its activity and some properties of the enzymic reaction (1981), J. Lipid Res., 22, 271-277.
[Marco 1986] Marco, C.; Morillas, L.G.; Garcia-Peregrin, E. Acyl coenzyme A:cholesterol acyltransferase in neonatal chick brain (1986), Biochim. Biophys. Acta, 875, 599-604.
[Chang 1993] Chang, C.C.Y.; Huh, J.Y.; Cadigan, K.M.; Chang, T.Y. Molecular cloning and functional expression of human acyl-coenzyme A:cholesterol acyltransferase cDNA in mutant Chinese hamster ovary cells (1993), J. Biol. Chem., 268, 20747-20755.
[Becker 1994] Becker, A.; Böttcher, A.; Lackner, K.J.; Fehringer, P.; Notka, F.; Aslanidis, C.; Schmitz, G. Purification, cloning, and expression of a human enzyme with acyl coenzyme A:cholesterol acyltransferase activity, which is identical to liver carboxylesterase (1994), Arterioscler. Thromb., 14, 1346-1355.
[Cheng 1995] Cheng, D.; Chang C.C.Y.; Qu, X.; Chang, T. Activation of acyl-coenzyme A:cholesterol acyltransferase by cholesterol or by oxysterol in a cell-free system (1995), J. Biol. Chem., 270, 685-695.
[Uelmen 1995] Uelmen, P.J.; Oka, K.; Sullivan, M.; Chang, C.C.Y.; Chang, T.Y.; Chan, L. Tissue-specific expression and cholesterol regulation of acylcoenzyme A:cholesterol acyltransferase (ACAT) in mice (1995), J. Biol. Chem., 270, 26192-26201.
[Green 1996] Green, S.; Steinberg, D.; Quehenberger, O. Cloning and expression in Xenopus Oocytes of a mouse homologue of the human acylcoenzyme A:cholesterol acyltransferase and its potential role in metabolism of oxidized LDL (1996), Biochem. Biophys. Res. Commun., 218, 924-929.
[Yu 1996] Yu, C.; Kennedy, N.J.; Chang, C.C.Y.; Rothblatt, J.A. Molecular cloning and characterization of two isoforms of Saccharomyces cerevisiae acyl-CoA:sterol acyltransferase (1996), J. Biol. Chem., 271, 24157-24163.
[Chang 1997] Chang, T.Y.; Chang, C.C.Y.; Cheng, D. Acyl-coenzyme A:cholesterol acyltransferase (1997), Annu. Rev. Biochem., 66, 613-638.
[Matsuda 1998] Matsuda, H.; Hakamata, H.; Kawasaki, T.; Sakashita, N.; Miyazaki, A.; Takahashi, K.; Shichiri, M.; Horiuchi, S. Molecular cloning, functional expression and tissue distribution of rat acyl-coenzyme A:cholesterol acyltransferase (1998), Biochim. Biophys. Acta, 1391, 193-203.
[Anderson 1998] Anderson, R.A.; Joyce, C.; Davis, M.; Reagan, J.W.; Clark, M.; Shelness, G.S.; Rudel, L.L. Identification of a form of acyl-CoA:cholesterol acyltransferase specific to liver and intestine in nonhuman primates (1998), J. Biol. Chem., 273, 26747-26754.
[Vajda 1999] Vajda, K.; Ferguson, M.W.J.; Shand, J.H.; Noble, R.C.; Speake, B.K. Activities of acyl-CoA:cholesterol acyltransferase and cholesteryl ester hydrolase in the yolk sac membrane of the alligator (Alligator mississippiensis) embryo (1999), Comp. Biochem. Physiol. B, 122, 301-307.
[Lee 2000] Lee, R.G.; Willingham, M.C.; Davis, M.A.; Skinner, K.A.; Rudel, L.L. Differential expression of ACAT1 and ACAT2 among cells within liver, intestine, kidney, and adrenal of nonhuman primates (2000), J. Lipid Res., 41, 1991-2001.
[Lu 2002] Lu, X.; Lin, S.; Chang, C.C.Y.; Chang, T. Mutant acyl-coenzyme A: cholesterol acyltransferase 1 devoid of cysteine residues remains catalytically active (2002), J. Biol. Chem., 277, 711-718.
[Yu 2002] Yu, C.; Zhang, Y.; Lu, X.; Chen, J.; Chang, C.C.Y.; Chang, T. Role of the N-terminal hydrophilic domain of acyl-coenzyme A:cholesterol acyltransferase 1 on the enzymes's quaternary structure and catalytic efficiency (2002), Biochemistry, 41, 3762-3769.
[Kim 2004] Kim, K.Y.; Shin, Y.K.; Park, J.C.; Kim, J.H.; Yang, H.; Han, D.M.; Paik, Y.K. Molecular cloning and biochemical characterization of Candida albicans acyl-CoA:sterol acyltransferase, a potential target of antifungal agents (2004), Biochem. Biophys. Res. Commun., 319, 911-919.
[Lee 2004] Lee, J.Y.; Carr, T.P. Dietary fatty acids regulate acyl-CoA:cholesterol acyltransferase and cytosolic cholesteryl ester hydrolase in hamsters (2004), J. Nutr., 134, 3239-3244.
[Lin 2003] Lin, S.; Lu, X.; Chang, C.C.; Chang, T.Y. Human acyl-coenzyme A:cholesterol acyltransferase expressed in chinese hamster ovary cells: membrane topology and active site location (2003), Mol. Biol. Cell, 14, 2447-2460.
[Guo 2005] Guo, Z.Y.; Chang, C.C.; Lu, X.; Chen, J.; Li, B.L.; Chang, T.Y. The disulfide linkage and the free sulfhydryl accessibility of acyl-coenzyme A:cholesterol acyltransferase 1 as studied by using mPEG5000-maleimide (2005), Biochemistry, 44, 6537-6546.
[Park 2007] Park, Y.D.; Lee, W.S.; An, S.; Jeong, T.S. Human acyl-CoA: cholesterol acyltransferase inhibitory activities of aliphatic acid amides from Zanthoxylum piperitum DC (2007), Biol. Pharm. Bull., 30, 205-207.
[An 2006] An, S.; Cho, K.H.; Lee, W.S.; Lee, J.O.; Paik, Y.K.; Jeong, T.S. A critical role for the histidine residues in the catalytic function of acyl-CoA:cholesterol acyltransferase catalysis: evidence for catalytic difference between ACAT1 and ACAT2 (2006), FEBS Lett., 580, 2741-2749.
[Parini 2008] Parini, P.; Gustafsson, U.; Davis, M.A.; Larsson, L.; Einarsson, C.; Wilson, M.; Rudling, M.; Tomoda, H.; Omura, S.; Sahlin, S.; Angelin, B.; Rudel, L.L.; Eriksson, M. Cholesterol synthesis inhibition elicits an integrated molecular response in human livers including decreased ACAT2 (2008), Arterioscler. Thromb. Vasc. Biol., 28, 1200-1206.
[Terasaka 2007] Terasaka, N.; Miyazaki, A.; Kasanuki, N.; Ito, K.; Ubukata, N.; Koieyama, T.; Kitayama, K.; Tanimoto, T.; Maeda, N.; Inaba, T. ACAT inhibitor pactimibe sulfate (CS-505) reduces and stabilizes atherosclerotic lesions by cholesterol-lowering and direct effects in apolipoprotein E-deficient mice (2007), Atherosclerosis, 190, 239-247.
[Ikenoya 2007] Ikenoya, M.; Yoshinaka, Y.; Kobayashi, H.; Kawamine, K.; Shibuya, K.; Sato, F.; Sawanobori, K.; Watanabe, T.; Miyazaki, A. A selective ACAT-1 inhibitor, K-604, suppresses fatty streak lesions in fat-fed hamsters without affecting plasma cholesterol levels (2007), Atherosclerosis, 191, 290-297.
[Lee 2008] Lee, J.H.; Ryu, Y.B.; Lee, B.W.; Kim, J.H.; Lee, W.S.; Park, Y.; Jeong, T.; Park, K.H. Human acyl-CoA:cholesterol acyltransferase (hACAT) inhibitory activities of triterpenoids from roots of Glycine max (L.) merr (2008), Bull. Korean Chem. Soc., 29, 615-619.
[Hans 2008] Hans, C.P.; Zerfaoui, M.; Naura, A.S.; Catling, A.; Boulares, A.H. Differential effects of PARP inhibition on vascular cell survival and ACAT-1 expression favouring atherosclerotic plaque stability (2008), Cardiovasc. Res., 78, 429-439.
[An 2008] An, S.; Jang, Y.S.; Park, J.S.; Kwon, B.M.; Paik, Y.K.; Jeong, T.S. Inhibition of acyl-coenzyme A:cholesterol acyltransferase stimulates cholesterol efflux from macrophages and stimulates farnesoid X receptor in hepatocytes (2008), Exp. Mol. Med., 40, 407-417.
[Das 2008a] Das, A.; Davis, M.A.; Tomoda, H.; Omura, S.; Rudel, L.L. Identification of the interaction site within acyl-CoA:cholesterol acyltransferase 2 for the isoform-specific inhibitor pyripyropene A (2008), J. Biol. Chem., 283, 10453-10460.
[He 2007] He, P.; Cheng, B.; Wang, Y.; Wang, H. Effect of tumor necrosis factor-alpha on acyl coenzyme A: cholesteryl acyltransferase activity and ACAT1 gene expression in THP-1 macrophages (2007), J. Huazhong Univ. Sci. Technol. Med. Sci., 27, 170-172.
[Das 2008b] Das, A.; Davis, M.A.; Rudel, L.L. Identification of putative active site residues of ACAT enzymes (2008), J. Lipid Res., 49, 1770-1781.
[Takahashi 2008] Takahashi, K.; Kasai, M.; Ohta, M.; Shoji, Y.; Kunishiro, K.; Kanda, M.; Kurahashi, K.; Shirahase, H. Novel indoline-based acyl-CoA:cholesterol acyltransferase inhibitor with antiperoxidative activity: improvement of physicochemical properties and biological activities by introduction of carboxylic acid (2008), J. Med. Chem., 51, 4823-4833.
[Miike 2008] Miike, T.; Shirahase, H.; Jino, H.; Kunishiro, K.; Kanda, M.; Kurahashi, K. Effects of an anti-oxidative ACAT inhibitor on apoptosis/necrosis and cholesterol accumulation under oxidative stress in THP-1 cell-derived foam cells (2008), Life Sci., 82, 79-84.
[Rho 2007] Rho, M.; Lee, S.W.; Park, H.R.; Choi, J.; Kang, J.Y.; Kim, K.; Lee, H.S.; Kim, Y.K. ACAT inhibition of alkamides identified in the fruits of Piper nigrum (2007), Phytochemistry, 68, 899-903.
[Xin 2009] Xin, C.; Yan-Fu, W.; Ping, H.; Jing, G.; Jing-Jing, W.; Chun-Li, M.; Wei, L.; Bei, C. Study of the insulin signaling pathways in the regulation of ACAT1 expression in cultured macrophages (2009), Cell Biol. Int., 33, 602-606.
[Chen 2009] Chen, L.; Lafond, J.; Pelletier, R.M. A novel technical approach for the measurement of individual ACAT-1 and ACAT-2 enzymatic activity in the testis (2009), Methods Mol. Biol., 550, 169-177.
[Chang 2010] Chang, C.C.; Miyazaki, A.; Dong, R.; Kheirollah, A.; Yu, C.; Geng, Y.; Higgs, H.N.; Chang, T.Y. Purification of recombinant acyl-coenzyme A:cholesterol acyltransferase 1 (ACAT1) from H293 cells and binding studies between the enzyme and substrates using difference intrinsic fluorescence spectroscopy (2010), Biochemistry, 49, 9957-9963.
[Ohta 2010] Ohta, M.; Takahashi, K.; Kasai, M.; Shoji, Y.; Kunishiro, K.; Miike, T.; Kanda, M.; Mukai, C.; Shirahase, H. Novel tetrahydroisoquinoline derivatives with inhibitory activities against acyl-CoA: cholesterol acyltransferase and lipid peroxidation (2010), Chem. Pharm. Bull., 58, 1066-1076.
[Rogers 2012] Rogers, M.A.; Liu, J.; Kushnir, M.M.; Bryleva, E.; Rockwood, A.L.; Meikle, A.W.; Shapiro, D.; Vaisman, B.L.; Remaley, A.T.; Chang, C.C.; Chang, T.Y. Cellular pregnenolone esterification by acyl-CoA:cholesterol acyltransferase (2012), J. Biol. Chem., 287, 17483-17492.
[Zhang 2014] Zhang, J.; Sawyer, J.K.; Marshall, S.M.; Kelley, K.L.; Davis, M.A.; Wilson, M.D.; Brown, J.M.; Rudel, L.L. Cholesterol esters (CE) derived from hepatic sterol O-acyltransferase 2 (SOAT2) are associated with more atherosclerosis than CE from intestinal SOAT2 (2014), Circ. Res., 115, 826-833.
[He 2015] He, X.; Leow, K.Y.; Yang, H.; Heng, C.K. Functional characterization of two single nucleotide polymorphisms of acyl-coenzyme A:cholesterol acyltransferase 2 (2015), Gene, 566, 236-241.
[Rogers 2015] Rogers, M.A.; Liu, J.; Song, B.L.; Li, B.L.; Chang, C.C.; Chang, T.Y. Acyl-CoA:cholesterol acyltransferases (ACATs/SOATs): enzymes with multiple sterols as substrates and as activators (2015), J. Steroid Biochem. Mol. Biol., 151, 102-107.
[Warrier 2016] Warrier, M.; Zhang, J.; Bura, K.; Kelley, K.; Wilson, M.D.; Rudel, L.L.; Brown, J.M. Sterol O-acyltransferase 2-driven cholesterol esterification opposes liver X receptor-stimulated fecal neutral sterol loss (2016), Lipids, 51, 151-157.
[Neumann 2019] Neumann, B.; Chang, C.C.Y.; Chang, T.Y. Triton X-100 or octyl glucoside inactivates acyl-CoA cholesterol acyltransferase 1 by dissociating it from a two-fold dimer to a two-fold monomer (2019), Arch. Biochem. Biophys., 671, 103-110 .
[Lin 2020] Lin, H.; Lin, C.; Mersmann, H.; Ding, S. Sterol-O acyltransferase 1 is inhibited by gga-miR-181a-5p and gga-miR-429-3p through the TGFbeta pathway in endodermal epithelial cells of Japanese quail (2020), Comp. Biochem. Physiol. B Biochem. Mol. Biol., 240, 110376 .
[Ayyagari 2020] Ayyagari, V.N.; Wang, X.; Diaz-Sylvester, P.L.; Groesch, K.; Brard, L. Assessment of acyl-CoA cholesterol acyltransferase (ACAT-1) role in ovarian cancer progression - An in vitro study (2020), PLoS ONE, 15, e0228024 .